Organism: Escherichia coli O81 (strain ED1a)

Sub-pathway: UDP-4-deoxy-4-formamido-beta-L-arabinose from UDP-alpha-D-glucuronate
Step 1 of 3: Bifunctional polymyxin resistance protein ArnA, gene arnA (ECED1_2721), UniProt B7MXT6, EC 2.1.2.13, 1.1.1.305
  UDP-alpha-D-glucuronate + NAD(+) = UDP-beta-L-threo-pentopyranos-4-ulose + CO2 + NADH [RHEA:24702]
  UDP-4-amino-4-deoxy-beta-L-arabinose + (6R)-10-formyltetrahydrofolate = UDP-4-deoxy-4-formamido-beta-L-arabinose + (6S)-5,6,7,8-tetrahydrofolate + H(+) [RHEA:24706]
  Evidence for the pathway: by sequence model
Step 2 of 3: UDP-4-amino-4-deoxy-L-arabinose--oxoglutarate aminotransferase, gene arnB (ECED1_2719), UniProt B7MXT4, EC 2.6.1.87
  UDP-4-amino-4-deoxy-beta-L-arabinose + 2-oxoglutarate = UDP-beta-L-threo-pentopyranos-4-ulose + L-glutamate [RHEA:24710]
  Cofactors: pyridoxal 5'-phosphate
  Evidence for the pathway: by sequence model
Step 3 of 3: Bifunctional polymyxin resistance protein ArnA, gene arnA (ECED1_2721), UniProt B7MXT6, EC 2.1.2.13, 1.1.1.305
  UDP-alpha-D-glucuronate + NAD(+) = UDP-beta-L-threo-pentopyranos-4-ulose + CO2 + NADH [RHEA:24702]
  UDP-4-amino-4-deoxy-beta-L-arabinose + (6R)-10-formyltetrahydrofolate = UDP-4-deoxy-4-formamido-beta-L-arabinose + (6S)-5,6,7,8-tetrahydrofolate + H(+) [RHEA:24706]
  Evidence for the pathway: by sequence model

Pathway: UDP-4-deoxy-4-formamido-beta-L-arabinose biosynthesis (nucleotide-sugar biosynthesis) in Escherichia coli O81 (strain ED1a).
